Candidate Homo sapiens genes, from OCR of the figure and alias matching: HMGB1, IL6, SIRT1, MTOR

Caption: This graph illustrates the signaling (blue rectangles) and metabolic pathways (purple rectangles) potentially associated with DOX-induced cardiotoxicity. These pathways can increase (black arrows) or inhibit (red dashed lines) various biological processes (red rounded rectangles), such as oxidative stress, calcium release, fibrosis, inflammation, and apoptosis. Ligands (green rounded rectangles) may bind to receptors (light blue) on the cell membrane, activating signaling processes
Paper: Temporal analysis of doxorubicin-induced cardiac toxicity and hypertrophy. Yu-Te Lin, et al. NPJ Syst Biol Appl. 2025;11(NA). PMC12219892, F10
Pathway figure: Pathways associated with DOX-induced cardiotoxicity
